A compound

Properties
- Formula: C4H6O3
- Exact mass: 102.0317
- Mol weight: 102.09

Reactions
- 2-Oxoglutarate <=> this compound + CO2 (R00272, EC 4.1.1.71)
- this compound + NAD+ + H2O <=> Succinate + NADH + H+ (R00713, EC 1.2.1.16, 1.2.1.24)
- this compound + NADP+ + H2O <=> Succinate + NADPH + H+ (R00714, EC 1.2.1.16, 1.2.1.79)
- 4-Hydroxybutanoic acid + NAD+ <=> this compound + NADH + H+ (R01644, EC 1.1.1.61)
- 4-Hydroxy-2-oxo-heptanedioate <=> this compound + Pyruvate (R01645, EC 4.1.2.52)
- this compound + Pyruvate <=> 2,4-Dihydroxyhept-2-enedioate (R01647, EC 4.1.2.52)
- 4-Aminobutanoate + 2-Oxoglutarate <=> this compound + L-Glutamate (R01648, EC 2.6.1.19)
- 2-(Acetamidomethylene)succinate + 2 H2O <=> Acetate + this compound + Ammonia + CO2 (R01649, EC 3.5.1.29)
- this compound + Hydrogen cyanide + Ammonia <=> gamma-Amino-gamma-cyanobutanoate + H2O (R01650)
- Succinyl-CoA + NADPH + H+ <=> this compound + NADP+ + CoA (R09280, EC 1.2.1.76)
- 4-Hydroxybutanoic acid + NADP+ <=> this compound + H+ + NADPH (R09281, EC 1.1.1.-)
- 6-Hydroxy-3-succinoylpyridine + 2 NADH + 2 H+ + Oxygen <=> 2,5-Dihydroxypyridine + this compound + 2 NAD+ + H2O (R09472, EC 1.14.13.163)
- 4-Methylaminobutyrate + Oxygen + H2O <=> this compound + Methylamine + Hydrogen peroxide (R10101, EC 1.5.3.21)
- 4-Aminobutanoate + Pyruvate <=> this compound + L-Alanine (R10178, EC 2.6.1.96)
- 4-Aminobutanoate + Glyoxylate <=> this compound + Glycine (R10179, EC 2.6.1.96)

Pathways
- Alanine, aspartate and glutamate metabolism (map00250)
- Tyrosine metabolism (map00350)
- Butanoate metabolism (map00650)
- Carbon fixation pathways in prokaryotes (map00720)
- Vitamin B6 metabolism (map00750)
- Nicotinate and nicotinamide metabolism (map00760)
- Metabolic pathways (map01100)
- Microbial metabolism in diverse environments (map01120)
- Carbon metabolism (map01200)
- Quorum sensing (map02024)

Modules
- GABA (gamma-Aminobutyrate) shunt (M00027)
- Dicarboxylate-hydroxybutyrate cycle (M00374)
- Hydroxypropionate-hydroxybutylate cycle (M00375)
- Nicotine degradation, pyridine pathway, nicotine => 2,6-dihydroxypyridine/succinate semialdehyde (M00810)
- Nicotine degradation, pyrrolidine pathway, nicotine => this compound (M00811)

Classification
- Compounds with biological roles > Organic acids > Carboxylic acids > 4-Oxocarboxylic acid
- Lipids > FA  Fatty acyls > FA06 Fatty aldehydes

Name of this compound: Succinate semialdehyde
KEGG compound C00232
Also called: Succinic semialdehyde; 4-Oxobutanoate

Cross-references
- CAS: 692-29-5
- PubChem: 3531
- ChEBI: 16265
- LIPIDMAPS: LMFA06000118
- KNApSAcK: C00019682
- PDB-CCD: SSN[PDBj]
- J-GLOBAL: J61.361D
